MYO15B: innate immunity interactions
Curated in InnateDB. Organism: Homo sapiens.

- AES interacts with MYO15B (physical association). two hybrid, PMID 25416956